Dillapiole
KEGG compound C10449
Also called: Dillapiol

## Properties
* Formula: C12H14O4
* Exact mass: 222.0892
* Mol weight: 222.24

## Cross-references
* CAS: 484-31-1
* PubChem: 12632
* ChEBI: 70453
* KNApSAcK: C00002737
* J-GLOBAL: J12.531H
